RHEA:64576: 2 Fe(III)-[cytochrome b5] + NADPH = 2 Fe(II)-[cytochrome b5] + NADP(+) + H(+)

Left side:
- 2 x Fe(III)-[cytochrome b5]: GENERIC:10439; reactive part Fe(3+) (CHEBI:29034)
- NADPH [NADPH(4−)]: CHEBI:57783; formula C21H26N7O17P3, charge -4; SMILES NC(=O)C1=CN([C@@H]2O[C@H](COP(=O)([O-])OP(=O)([O-])OC[C@H]3O[C@@H](n4cnc5c(N)ncnc54)[C@H](OP(=O)([O-])[O-])[C@@H]3O)[C@@H](O)[C@H]2O)C=CC1
Right side:
- 2 x Fe(II)-[cytochrome b5]: GENERIC:10438; reactive part Fe(2+) (CHEBI:29033)
- NADP(+) [NADP(3−)]: CHEBI:58349; formula C21H25N7O17P3, charge -3; SMILES NC(=O)c1ccc[n+]([C@@H]2O[C@H](COP(=O)([O-])OP(=O)([O-])OC[C@H]3O[C@@H](n4cnc5c(N)ncnc54)[C@H](OP(=O)([O-])[O-])[C@@H]3O)[C@@H](O)[C@H]2O)c1
- H(+) [hydron]: CHEBI:15378; formula H, charge 1; SMILES [H+]
Reaction SMILES (left to right): [Fe+3].[Fe+3].NC(=O)C1=CN([C@@H]2O[C@H](COP(=O)([O-])OP(=O)([O-])OC[C@H]3O[C@@H](N4C=NC5=C4N=CN=C5N)[C@H](OP(=O)([O-])[O-])[C@@H]3O)[C@@H](O)[C@H]2O)C=CC1>>[Fe+2].[Fe+2].NC(=O)C1=CC=C[N+]([C@@H]2O[C@H](COP(=O)([O-])OP(=O)([O-])OC[C@H]3O[C@@H](N4C=NC5=C4N=CN=C5N)[C@H](OP(=O)([O-])[O-])[C@@H]3O)[C@@H](O)[C@H]2O)=C1.[H+]
Status: approved, chemically balanced.
Gene Ontology function: GO:0090523 cytochrome-b5 reductase activity, acting on NADPH

Literature: PMID:15131110, PMID:10611283, PMID:31282472
